Candidate Homo sapiens genes, from OCR of the figure and alias matching: FGF2, SHH, PAX6, NKX2-2, OLIG2, FOXP1

Caption: treatment accelerates neural induction and imposes a caudal positional identity. Subsequent treatment with a sonic hedgehog agonist () and FGF2 (with or without ) permits the generation of motor neurons. MN derivatives from the retinoid-independent pathway are biased to the caudal spinal cord (as depicted by the distribution and intensity of the red shading), the ventral aspect of the pMN domain and predominantly MMC fates (both medial and lateral subdivisions). MN derivatives from the retinoid-dependent pathway are biased to the rostral spinal cord (as depicted by the distribution and intensity of the red shading), the dorsal aspect of the pMN domain and promote the specification of LMC fates in addition to medial (but not lateral) MMC identities. The medial MMC emerges as a ground state for motor neurogenesis, being seemingly refractory to changes in retinoid signalling. Under retinoid-independent conditions, the lateral division of the MMC is also specified, while promotes the specification of LMC identities at the expense of lateral (but not medial) MMC MN specification. FGF2, fibroblast growth factor 2; L, lateral; LMC, lateral motor column; M, medial; MMC, median motor column; , ; , an inhibitor of the activin/nodal signalling pathway.
Paper: Retinoid-independent motor neurogenesis from human embryonic stem cells reveals a medial columnar ground state. R. Patani, et al. Nat Commun. 2011 Mar 1;2:214. PMC3072066, F5
Pathway figure: Retinoid-independent motor neurogenesis from human embryonic stem cells reveals a medial columnar ground state
